Organisms with evidence: Methanothermobacter thermautotrophicus, Methanosarcina barkeri, Methanosarcina thermophila
Source: MetaCyc

Steps:
1. methyl-CoM + coenzyme B <=> CoB-CoM heterodisulfide + methane (EC 2.8.4.1)
   enzyme: methyl-coenzyme M reductase [Methanothermobacter thermautotrophicus], encoded by mcrA (MTH_1164) + mcrB (MTH_1168) + mcrG (MTH_1165); cofactors: oxidized coenzyme F430; activated by titanium (III) citrate, ATP (allosteric); inhibited by 3-bromopropanesulfonate (competitive), N-6-mercaptohexanoyl-L-threonine phosphate (competitive), 2-bromoethanesulfonate (competitive), 2-azidoethanesulfonate (competitive), 4-bromobutanesulfonate (competitive), N-8-mercaptooctanoylthreonine phosphate (competitive)
   enzyme: methyl-CoM reductase, gene not recorded (protein α subunit + β subunit + γ subunit); cofactors: oxidized coenzyme F430
   enzyme: 2-(methylthio)ethanesulfonate:N-(7-thioheptanoyl)-3-O-phosphothreonine S-(2-sulfoethyl)thiotransferase, gene not recorded (protein α subunit + β subunit + γ subunit); cofactors: oxidized coenzyme F430
   enzyme: methyl-coenzyme M reductase [Methanothermobacter thermautotrophicus], encoded by mrtA (MTH_1129) + mrtB (MTH_1132) + mrtG (MTH_1130); cofactors: oxidized coenzyme F430
   enzyme: methyl-coenzyme M reductase [Methanosarcina barkeri], encoded by mcrG, mcrB, mcrA
   enzyme: methyl-coenzyme M reductase [Methanosarcina thermophila], encoded by mcrG, mcrB, mcrA

Genes (6): mcrA, mcrB, mcrG, mrtA, mrtB, mrtG

The pathway described above is: methyl-coenzyme M reduction to methane

Identifier: METHFORM-PWY
Synonyms: methane formation from methanol; methanogenesis
Pathway class: Methanogenesis
Expected taxonomic range: Euryarchaeota
